Candidate Homo sapiens genes, from OCR of the figure and alias matching: GZMB, CD4, CXCL16, CCL20

Caption: Bacteria‐mediated modulation or remodeling of the tumor microenvironment. a) Lactate consumption in tumor microenvironment by bacteria. R. palustris LAB‐1 was employed to metabolize intratumoral lactate into pyruvate via the native lactate dehydrogenase pathway, which reversed TME acidification and remodeled the tumor microenvironment. This metabolic reprogramming not only promoted the activation of CD4⁺ and CD8⁺ T cells but also upregulated immune effectors such as IL‐2, granzyme B, and IFN‐γ. Furthermore, it polarized macrophages from an M2 to M1 phenotype and enhanced T cell infiltration, ultimately leading to tumor growth suppression. The image is reproduced from ref.[29] The image is reproduced with permission from Ma et al., Advanced Science, 2024, 36, adc2405930. 2024 Wiley‐VCH. [Reprinted under license number 6016991182106]. b) Reprogramming of local immune cell populations by engineered secretion of protein factor. E. coli BL21 (opto‐BL21‐sec) was engineered with a green‐light‐responsive ccaS/ccaR optogenetic system to secrete GM‐CSF upon 540 nm light stimulation. This induced sustained GM‐CSF secretion, reprogramming M2‐like TAMs into a pro‐inflammatory M1 phenotype, thereby suppressing tumor growth. Additionally, the engineered strain was designed to secrete hemolysin I, further enhancing its therapeutic potential. The image is reproduced from ref.[41] The image is reproduced with permission from Wang et al., Biomaterials, 2025, 317, adc123037. 2025 Elsevier Ltd. [Reprinted under license number 6017001210068]. c) Recruitment of immune cells by engineered probiotic. E. coli Nissle 1917 (EcN) was engineered to express CXCL16 and CCL20, promoting the recruitment of dendritic cells and T cells to the tumor site, thereby modulating the immune landscape of the tumor microenvironment. Additionally, EcN was equipped with a SLC to release CXCL16 K42A, a CD8⁺ T cell recruiter, and CCL20, a pre‐dendritic cell recruiter, overcoming immune exclusion and enhancing immune infiltration. The image is reproduced from Ref [ 23 ].The image is reproduced from Thomas et al., Science Advances, 2023, 9, adc9436. 2023 American Association for the Advancement of Science. [Reprinted under license number 6017001462644]
Paper: Engineering Bacteria as Living Therapeutics in Cancer Therapy. Jiangfeng Chen, et al. Adv Sci (Weinh). 2025 Nov;12(42). PMC12622549, F2
Pathway figure: Bacteria‐mediated modulation or remodeling of the tumor microenvironment
